Reaction: NAD+ + 1-Octanol <-> NADH + 1-Octanal (SABIO-RK)

Rattus norvegicus: alcohol dehydrogenase (EC 1.1.1.1).
  NAD+ + 1-Octanol => NADH + 1-Octanal; rate law Michaelis-Menten; pH 7.5, 25 °C; Km(NAD+) 0.0002 M, concentration(1-Octanol) 0.001 M
  1-Octanol + NAD+ => 1-Octanal + NADH; rate law Michaelis-Menten; pH 7.5, 25 °C; concentration(NAD+) 0.0024 M, kcat/Km(1-Octanol) 41.67 M^-1 s^-1, kcat 0.06667 s^-1, Km(1-Octanol) 0.0016 M
  1-Octanal + NADH => 1-Octanol + NAD+; rate law Michaelis-Menten; pH 7.5, 25 °C; kcat/Km(1-Octanal) 1167 M^-1 s^-1, concentration(NADH) 0.000262 M, Km(1-Octanal) 0.0035 M, kcat 4.167 s^-1
  NAD+ + 1-Octanol => NADH + 1-Octanal; rate law Michaelis-Menten; pH 7.5, 25 °C; concentration(NAD+) 0.0024 M, kcat 0.2167 s^-1, kcat/Km(1-Octanol) 3617 M^-1 s^-1, Km(1-Octanol) 6e-05 M
  NAD+ + 1-Octanol => 1-Octanal + NADH; rate law Michaelis-Menten; pH 7.5, 25 °C; concentration(1-Octanol) 0.0015 M, Km(NAD+) 0.00017 M
  1-Octanol + NAD+ => NADH + 1-Octanal; rate law Michaelis-Menten; pH 10, 25 °C; concentration(1-Octanol) 0.0015 M, Km(NAD+) 4e-05 M
  1-Octanol + NAD+ => 1-Octanal + NADH; rate law Michaelis-Menten; pH 10, 25 °C; kcat/Km(1-Octanol) 4e+04 M^-1 s^-1, kcat 1 s^-1, Km(1-Octanol) 2.5e-05 M